Text mining of the figure suggests these Homo sapiens genes: THRA, RXRB, RXRA, RXRG, XPO1

Caption: In cells not expressing the oncoprotein v-ErbA (top), TR (green) and RXR (blue) are actively imported into the nucleus through the nuclear pore complexes (NPC). In the nucleus, TR is phosphorylated (red circle), which may serve to modify its activity and enhance nuclear retention. In the nucleus, TR and RXR bind to DNA response elements as homodimers or heterodimers, and modulate transcription of T3-responsive genes (green arrows). Although TR and RXR are shuttling proteins, the balance between nuclear import, nuclear retention, and nuclear export is such that these two receptors are almost entirely localized in the nucleus at steady state. Their nuclear export may be mediated by calreticulin, but this requires further evaluation. In contrast, in the presence of the oncoprotein v-ErbA (red symbol) (bottom), RXR and TR either dimerize with v-ErbA on some response elements, or are blocked from DNA binding sites by competition with v-ErbA monomers. In both cases, this interferes with the normal transcriptional activity of T3-responsive genes (red crossed arrows). In addition, a significant fraction of RXR and TR exits the nucleus “piggyback” style by a CRM1-dependent pathway in association with v-ErbA and its viral NES. TR and RXR may be actively anchored in the cytoplasm by the retroviral Gag moiety of v-ErbA. The mislocalization of TR, RXR and possibly other coactivators by v-ErbA blocks these transcription factors from their normal function in the nucleus. Together, all these mechanisms contribute to cellular transformation by v-ErbA, resulting in cancer.
Paper: Oncogenic conversion of the thyroid hormone receptor by altered nuclear transport. Ghislain M.C. Bonamy, et al. Nucl Recept Signal. 2006;4:e008. PMC1472669, Figure 1
Pathway figure: Oncogenic conversion of the thyroid hormone receptor by altered nuclear transport
